Reactions and enzymes of one metabolic pathway
1. (15Z)-tetracos-15-enal + dioxygen + reduced [NADPH-hemoprotein reductase] = (9Z)-tricosene + CO2 + oxidized [NADPH-hemoprotein reductase] + H2O
   enzyme:  (EC 1.14.14)
   note: natural substrates, generic, protein
   ids: MetaCyc RXN-13288
2. (15Z)-tetracos-15-enal + coenzyme A + NAD+ = (15Z)-tetracosenoyl-CoA + NADH + H+
   enzyme:  (EC 1.2.1)
   note: natural substrates
   ids: MetaCyc RXN-13289
3. malonyl-CoA + oleoyl-CoA + H+ = (11Z)-3-oxoicosa-11-enoyl-CoA + CO2 + coenzyme A
   enzyme: very-long-chain 3-oxoacyl-CoA synthase (EC 2.3.1.199) [Homo sapiens ELOVL1, ELOVL2, ELOVL3, ELOVL4, ELOVL5, ELOVL6, ELOVL7; Mus musculus Elovl1, Elovl2, Elovl3, Elovl4, Elovl5, Elovl6, Elovl7; Saccharomyces cerevisiae S288C ELO1, ELO2, ELO3; Arabidopsis thaliana FDH, KCS11, KCS12, HIC, KCS14, KCS15, KCS16, KCS17, FAE1, KCS19, KCS1, KCS20]
   note: natural substrates
   ids: MetaCyc RXN-13322
4. malonyl-CoA + (13Z)-docosenoyl-CoA + H+ = (15Z)-3-oxotetracos-15-enoyl-CoA + CO2 + coenzyme A
   enzyme: very-long-chain 3-oxoacyl-CoA synthase (EC 2.3.1.199) [Homo sapiens ELOVL1, ELOVL2, ELOVL3, ELOVL4, ELOVL5, ELOVL6, ELOVL7; Mus musculus Elovl1, Elovl2, Elovl3, Elovl4, Elovl5, Elovl6, Elovl7; Saccharomyces cerevisiae S288C ELO1, ELO2, ELO3; Arabidopsis thaliana FDH, KCS11, KCS12, HIC, KCS14, KCS15, KCS16, KCS17, FAE1, KCS19, KCS1, KCS20]
   note: natural substrates
   ids: MetaCyc RXN-20375
5. malonyl-CoA + (11Z)-icosenoyl-CoA + H+ = (13Z)-3-oxodocos-13-enoyl-CoA + CO2 + coenzyme A
   enzyme: very-long-chain 3-oxoacyl-CoA synthase (EC 2.3.1.199) [Homo sapiens ELOVL1, ELOVL2, ELOVL3, ELOVL4, ELOVL5, ELOVL6, ELOVL7; Mus musculus Elovl1, Elovl2, Elovl3, Elovl4, Elovl5, Elovl6, Elovl7; Saccharomyces cerevisiae S288C ELO1, ELO2, ELO3; Arabidopsis thaliana FDH, KCS11, KCS12, HIC, KCS14, KCS15, KCS16, KCS17, FAE1, KCS19, KCS1, KCS20]
   note: natural substrates
   ids: MetaCyc RXN-20379
6. 3R-hydroxy-(11Z)-eicos-11-enoyl-CoA + NADP+ = (11Z)-3-oxoicosa-11-enoyl-CoA + NADPH + H+
   enzyme: very-long-chain 3-oxoacyl-CoA reductase (EC 1.1.1.330) [Homo sapiens HSD17B12; Mus musculus Hsd17b12; Saccharomyces cerevisiae S288C IFA38; Arabidopsis thaliana KCR1]
   note: natural substrates
   ids: MetaCyc RXN-14484
7. 3R-hydroxy-(11Z)-eicos-11-enoyl-CoA = (2E,11Z)-icosa-2,11-dienoyl-CoA + H2O
   enzyme: very-long-chain (3R)-3-hydroxyacyl-CoA dehydratase (EC 4.2.1.134) [Homo sapiens HACD1, HACD2, HACD3, HACD4; Mus musculus Hacd1, Hacd2, Hacd3, Hacd4; Saccharomyces cerevisiae S288C PHS1; Arabidopsis thaliana PAS2]
   note: natural substrates
   ids: MetaCyc RXN-14485
8. (13Z)-docosenoyl-CoA + NADP+ = (2E,13Z)-docos-2,13-dienoyl-CoA + NADPH + H+
   enzyme: very-long-chain enoyl-CoA reductase (EC 1.3.1.93) [Homo sapiens TECR; Mus musculus Tecr; Saccharomyces cerevisiae S288C TSC13; Arabidopsis thaliana ECR]
   note: natural substrates
   ids: MetaCyc RXN-20382
9. (3R,15Z)-3-hydroxytetracos-15-enoyl-CoA + NADP+ = (15Z)-3-oxotetracos-15-enoyl-CoA + NADPH + H+
   enzyme: very-long-chain 3-oxoacyl-CoA reductase (EC 1.1.1.330) [Homo sapiens HSD17B12; Mus musculus Hsd17b12; Saccharomyces cerevisiae S288C IFA38; Arabidopsis thaliana KCR1]
   note: natural substrates
   ids: MetaCyc RXN-20376
10. (3R,15Z)-3-hydroxytetracos-15-enoyl-CoA = (2E,15Z)-tetracos-2,15-dienoyl-CoA + H2O
   enzyme: very-long-chain (3R)-3-hydroxyacyl-CoA dehydratase (EC 4.2.1.134) [Homo sapiens HACD1, HACD2, HACD3, HACD4; Mus musculus Hacd1, Hacd2, Hacd3, Hacd4; Saccharomyces cerevisiae S288C PHS1; Arabidopsis thaliana PAS2]
   note: natural substrates
   ids: MetaCyc RXN-20377
11. (3R,13Z)-3-hydroxydocos-13-enoyl-CoA + NADP+ = (13Z)-3-oxodocos-13-enoyl-CoA + NADPH + H+
   enzyme: very-long-chain 3-oxoacyl-CoA reductase (EC 1.1.1.330) [Homo sapiens HSD17B12; Mus musculus Hsd17b12; Saccharomyces cerevisiae S288C IFA38; Arabidopsis thaliana KCR1]
   note: natural substrates
   ids: MetaCyc RXN-20380
12. (3R,13Z)-3-hydroxydocos-13-enoyl-CoA = (2E,13Z)-docos-2,13-dienoyl-CoA + H2O
   enzyme: very-long-chain (3R)-3-hydroxyacyl-CoA dehydratase (EC 4.2.1.134) [Homo sapiens HACD1, HACD2, HACD3, HACD4; Mus musculus Hacd1, Hacd2, Hacd3, Hacd4; Saccharomyces cerevisiae S288C PHS1; Arabidopsis thaliana PAS2]
   note: natural substrates
   ids: MetaCyc RXN-20381
13. (15Z)-tetracosenoyl-CoA + NADP+ = (2E,15Z)-tetracos-2,15-dienoyl-CoA + NADPH + H+
   enzyme: very-long-chain enoyl-CoA reductase (EC 1.3.1.93) [Homo sapiens TECR; Mus musculus Tecr; Saccharomyces cerevisiae S288C TSC13; Arabidopsis thaliana ECR]
   note: natural substrates
   ids: MetaCyc RXN-20378
14. (2E,11Z)-icosa-2,11-dienoyl-CoA + NADPH + H+ = (11Z)-icosenoyl-CoA + NADP+
   enzyme: very-long-chain enoyl-CoA reductase (EC 1.3.1.93) [Homo sapiens TECR; Mus musculus Tecr; Saccharomyces cerevisiae S288C TSC13; Arabidopsis thaliana ECR]
   note: natural substrates
   ids: MetaCyc RXN-14486
Gene names in square brackets are Swiss-Prot proteins with that EC number.

Pathway: (9Z)-tricosene biosynthesis (MetaCyc pathway; reactions matched in BKMS-react)